MNXR196608: reaction in the MetaNetX namespace

Reaction: 4-(3-methylbut-2-enyl)-L-abrine + 2 Acceptor + H2O = chanoclavine-I + CO2 + 2 a reduced two electron carrier
Not balanced or not checked.
Compounds:
- 4-(3-methylbut-2-enyl)-L-abrine (MNXM10185; chebi:67248), C17H22N2O2, charge 0, SMILES C[NH2+][C@@H](CC1=CNC2=CC=CC(CC=C(C)C)=C12)C(=O)[O-]
- Acceptor (MNXM8975; keggC:C00028)
- H2O (WATER; mnx:WATER), H2O, charge 0, SMILES [H]O[H]
- chanoclavine-I (MNXM10913; chebi:72949), C16H21N2O, charge 1, SMILES C[NH2+][C@@H]1CC2=CNC3=C2C(=CC=C3)[C@H]1/C=C(\C)CO
- CO2 (MNXM13; chebi:16526), CO2, charge 0, SMILES O=C=O
- a reduced two electron carrier (MNXM36; metacycM:Donor-H2), H4*, charge 0, SMILES [H][*]([H])([H])[H]

The same reaction in each source database:
- ModelSEED rxn47523: H2O + 2 H+ + 2 Acceptor + 4-DMA L-abrine = CO2 + chanoclavin + 2 Donor-H2
